MNXR111295: R07702

Reaction: 1,2-Anthracenediol + O2 = 3-(2-Carboxyvinyl)naphthalene-2-carboxylic acid
Mass and charge balanced.
Compounds:
- 1,2-Anthracenediol (MNXM4215; chebi:80376), C14H10O2, charge 0, SMILES OC1=C(O)C2=C(C=C1)C=C1C=CC=CC1=C2
- O2 (MNXM735438; chebi:15379), O2, charge 0, SMILES O=O
- 3-(2-Carboxyvinyl)naphthalene-2-carboxylic acid (MNXM9972; chebi:80380), C14H10O4, charge 0, SMILES O=C(O)/C=C/C1=C(C(=O)O)C=C2C=CC=CC2=C1
EC numbers: 1.13.11.-

The same reaction in each source database:
- KEGG R07702: 1,2-Anthracenediol + Oxygen <=> 3-(2-Carboxyvinyl)naphthalene-2-carboxylic acid
- ModelSEED rxn07516 (R07702): O2 + 1,2-Anthracenediol = 2 H+ + 3-(2-Carboxyvinyl)naphthalene-2-carboxylic acid
